Organism: Mus musculus

Receptors in cell-cell communication lists:
Cd8a (T-cell surface glycoprotein CD8 alpha chain): listed by CellChatDB v2, NicheNet v1; MHC-I signalling; cell-cell contact; KEGG: mmu04514
Bmpr1a (Bone morphogenetic protein receptor type-1A): listed by NicheNet v1; predicted
Cd8b1: listed by CellChatDB v2; MHC-I signalling; cell-cell contact; KEGG: mmu04514
Egfr (Epidermal growth factor receptor): listed by NicheNet v1; predicted
Erbb3 (Receptor tyrosine-protein kinase erbB-3): listed by NicheNet v1; predicted
Il20rb: listed by NicheNet v1; predicted
Ntrk1 (High affinity nerve growth factor receptor): listed by NicheNet v1; predicted
Ptch1 (Protein patched homolog 1): listed by NicheNet v1; predicted

Ligand: H2-Bl